Organism: Homo sapiens
Category: Metabolite Pathway / Metabolic

## Compounds and other labels in the diagram
Amino acids; Antigen; Formaldehyde; Protein

Pathway: Influenza A virus A/Singapore/GP1908/2015 IVR-180 (H1N1) antigen (UV, formaldehyde inactivated) Drug Metabolism (SMP0129484)